Regulon: GltC regulon
Organism: Staphylococcus epidermidis ATCC 12228
Source: RegPrecise 3
Regulator type: Transcription factor
Regulation mode: activator
Size: 3 genes in 2 operons
Method: comparative genomics reconstruction; positions are relative to the first gene's start codon
Biological process: Glutamate metabolism
Effector: 2-oxoglutarate; Glutamate
Regulator family: LysR
Regulator locus tag: SE2313
Regulog: GltC - Staphylococcaceae

Regulated operons:
Operon gltC
  Sites: ATATATAAATTAGAT at -112 (score 5); ATCTAATTATTAGAA at -90 (score 5.5)
  gltC (SE2313): transcription activator of glutamate synthase operon
Operon gltB-gltD
  Sites: TTCTAATAATTAGAT at -116 (score 5.5); ATCTAATTTATATAT at -94 (score 5)
  gltB (SE2312): glutamate synthase large subunit
  gltD (SE2311): glutamate synthase small subunit
